A KEGG ortholog group

## Pathways
Dorso-ventral axis formation (map04320)

## Functional classification
KEGG Orthology (KO) > Brite Hierarchies > Protein families: genetic information processing > Messenger RNA biogenesis
Messenger RNA biogenesis > Eukaryotic type > mRNA surveillance and transport factors > Factors involved in mRNA localization > Factors that have mRNA localization signals

The ortholog described above: DNA binding protein (fs(1)K10, female sterile(1)K10)
KEGG ortholog K02524
Symbol: K10

## Genes in model organisms
Drosophila melanogaster (fruit fly): fs(1)K10

## References
Bullock SL et al. A'-form RNA helices are required for cytoplasmic mRNA transport in Drosophila. Nat Struct Mol Biol 17:703-9 (2010) doi:10.1038/nsmb.1813
